Target: FANCD2OS
Organism: Homo sapiens
Identifier: Q96PS1
Protein name: FANCD2 opposite strand protein

Regulation collected from pathway and interaction resources:
1. HIF1A (Hypoxia-inducible factor 1-alpha) regulates transcription of FANCD2OS [HTRIdb; PMID 19828020]